L-methionine biosynthesis via salvage pathway in Aspergillus niger (strain ATCC MYA-4892 / CBS 513.88 / FGSC A1513)

Class: Amino-acid biosynthesis

Sub-pathway: L-methionine from S-methyl-5-thio-alpha-D-ribose 1-phosphate
Step 2 of 6: Methylthioribulose-1-phosphate dehydratase, gene mde1, UniProt A2Q9M4, EC 4.2.1.109
  5-(methylsulfanyl)-D-ribulose 1-phosphate = 5-methylsulfanyl-2,3-dioxopentyl phosphate + H2O [RHEA:15549]
  Cofactors: Zn(2+)
  Location: Cytoplasm
  Function: Catalyzes the dehydration of methylthioribulose-1-phosphate (MTRu-1-P) into 2,3-diketo-5-methylthiopentyl-1-phosphate (DK-MTP-1-P).
  Evidence for the pathway: by sequence model
